Pathway figure: Proposed pathway
Paper: AQP1 is Involved in NLRP3-Related Microglial Polarization and Cognitive Impairment in Chronic Sleep Deprivation. Yanhong Xiong, et al. Inflammation. 2026 Apr 20;49(1). PMC13222902, F12
Candidate Homo sapiens genes, from OCR of the figure and alias matching: CD86, ARG1, NLRP3

Caption: Schematic model of the proposed pathway. Chronic sleep deprivation (CSD) is associated with increased AQP1 expression in the hippocampus, accompanied by microglial polarization toward a pro-inflammatory M1-like phenotype and enhanced NLRP3 inflammasome–related responses. These changes are associated with increased inflammasome-related readouts, including caspase-1 cleavage and elevated IL-1β/IL-18 levels, consistent with aggravated neuroinflammation. Under CSD conditions, curcumin treatment is associated with reduced AQP1 expression and reduced NLRP3 inflammasome–related readouts, accompanied by a shift toward a less pro-inflammatory microglial phenotype, accompanied by an overall reduction in neuroinflammatory changes. The direct molecular relationship between curcumin and AQP1 requires further validation
